EC 4.2.1.119: enoyl-CoA hydratase 2 (BRENDA) (part 1 of 3)
KEGG pathways: Biosynthesis of unsaturated fatty acids; Butanoate metabolism; Fatty acid elongation; Glyoxylate and dicarboxylate metabolism; Microbial metabolism in diverse environments; Primary bile acid biosynthesis
MetaCyc pathways: 10-cis-heptadecenoyl-CoA degradation (yeast); 10-trans-heptadecenoyl-CoA degradation (MFE-dependent, yeast); 10-trans-heptadecenoyl-CoA degradation (reductase-dependent, yeast); 4-oxopentanoate degradation; 6-gingerol analog biosynthesis (engineered); 9-cis, 11-trans-octadecadienoyl-CoA degradation (isomerase-dependent, yeast); acetyl-CoA fermentation to butanoate; androstenedione degradation I (aerobic); androstenedione degradation II (anaerobic); bile acid biosynthesis, neutral pathway; ethylmalonyl-CoA pathway; fatty acid beta-oxidation I (generic); fatty acid beta-oxidation II (plant peroxisome); fatty acid beta-oxidation IV (unsaturated, even number); fatty acid beta-oxidation VI (mammalian peroxisome); fatty acid beta-oxidation VII (yeast peroxisome); methyl ketone biosynthesis (engineered); polyhydroxydecanoate biosynthesis; stearate biosynthesis I (animals)
BRENDA pathways: bile acid biosynthesis, neutral pathway; butanoate fermentation; tryptophan metabolism

Protein in Homo sapiens: studied in [Jiang 1996, Qin 2000, Tsuchida 2012]; HSD17B4 (P51659) (2-enoyl-CoA hydratase 2 is the middle part of the mammalian peroxisomal multifunctional enzyme type 2 (MFE-2)) [Kristian Koski 2005]
Natural substrates and products in Homo sapiens: peroxisomal hydratase 2 together with (3R)-hydroxyacyl-CoA dehydrogenase, and peroxisomal hydratase 1 together with (3S)-hydroxyacyl-CoA dehydrogenase, are present as multifunctional enzymes. When present simultaneously in peroxisomes, beta-oxidation has two stereochemical possibilities [Qin 2000]; (2E)-2-enoyl-CoA + H2O -> (3R)-3-hydroxyacyl-CoA (peroxisomal multifunctional enzyme type 2 (MFE-2) is a 79000 Da enzyme composed of three functional units: (3R)-hydroxyacyl-CoA dehydrogenase, 2-enoyl-CoA hydratase 2 and sterol carrier protein 2-like units. It catalyzes the second and third steps of peroxisomal beta-oxidation, and its importance in human lipid metabolism is shown by the severe clinical symptoms (dysmorphic features, such as macrocephaly and large fontanelles, hypotonia, seizures, etc.) in patients having defects in the gene encoding MFE-2. Typical biochemical observations include a high ratio of C26:0 to C22:0 fatty acids and elevated levels of pristanic acid (2,6,10,14-tetramethylpentadecanoic acid) in the patients plasma and fibroblasts, indicating the significance of MFE-2 in the breakdown of very-long-chain and alpha-methylbranched-chain fatty acids. The patients also have high levels of di- and trihydroxycholestanoic acids, which are precursors of bile acids, showing that MFE-2 also participates in bile acid synthesis) [Kristian Koski 2005]
Substrates and products in Homo sapiens: (R)-3-hydroxyoctanoyl-CoA <=> octenoyl-CoA + H2O (no activity with (S)-3-hydroxyoctanoyl-CoA) [Jiang 1996]; crotonyl-CoA + H2O <=> (R)-3-hydroxybutanoyl-CoA (very low activity with crotonyl-CoA) [Jiang 1996]; dec-2-enoyl-CoA + H2O -> (R)-3-hydroxydecanoyl-CoA (9-12% of the activity with hexenoyl-CoA, depending on preparation) [Jiang 1996]; dodec-2-enoyl-CoA + H2O -> (R)-3-hydroxydodecanoyl-CoA (4-5% of the activity with hexenoyl-CoA, depending on preparation) [Jiang 1996]; hex-2-enoyl-CoA + H2O <=> (R)-3-hydroxyhexanoyl-CoA [Jiang 1996]; no activity with (S)-3-hydroxyoctanoyl-CoA [Jiang 1996]; oct-2-enoyl-CoA + H2O <=> (R)-3-hydroxyoctanoyl-CoA (30-40% of the activity with hexenoyl-CoA, depending on preparation) [Jiang 1996]; tetradec-2-enoyl-CoA + H2O -> ? [Jiang 1996]; trans-2-decenoyl-CoA + H2O <=> (3R)-3-hydroxydecanoyl-CoA [Qin 2000]; (3R)-3-hydroxyhexadecanoyl-CoA -> (2E)-2-hexadecenoyl-CoA + H2O [Tsuchida 2012]
KM in Homo sapiens: 0.005 mM for dodec-2-enoyl-CoA [Jiang 1996]; 0.005 mM for tetradec-2-enoyl-CoA [Jiang 1996]; 0.007 mM for dec-2-enoyl-CoA [Jiang 1996]; 0.009 mM for oct-2-enoyl-CoA [Jiang 1996]; 0.015 mM for hex-2-enoyl-CoA [Jiang 1996]; 0.03 mM for crotonyl-CoA [Jiang 1996]; 0.0081 mM for (2E)-2-decenoyl-CoA (wild type, pH 8) [Qin 2000]; 0.0089 mM for (2E)-2-decenoyl-CoA (wild type, pH 5) [Qin 2000]; 0.0092 mM for (2E)-2-decenoyl-CoA (mutant enzyme E366A, pH 5) [Qin 2000]; 0.0131 mM for (2E)-2-decenoyl-CoA (mutant enzyme E366A, pH 8) [Qin 2000]
kcat in Homo sapiens: 1.3 s-1 for (2E)-2-decenoyl-CoA (mutant enzyme E366A, pH 5) [Qin 2000]; 17.9 s-1 for (2E)-2-decenoyl-CoA (mutant enzyme E366A, pH 8) [Qin 2000]; 105 s-1 for (2E)-2-decenoyl-CoA (wild type enzyme, pH 5) [Qin 2000]; 196 s-1 for (2E)-2-decenoyl-CoA (wild type enzyme, pH 8) [Qin 2000]
Specific activity in Homo sapiens: 0.12 µmol/min/mg (strain HsMFE-2(D490A)) [Qin 2000]; 0.16 µmol/min/mg (strain HsMFE-2(G16S)) [Qin 2000]; 0.2 µmol/min/mg (strain HsMFE-2(H532A)) [Qin 2000]; 0.21 µmol/min/mg (strain HsMFE-2(D370A), strain HsMFE-2(H406A)) [Qin 2000]; 0.24 µmol/min/mg (strain HsMFE-2(Y410A)) [Qin 2000]; 0.26 µmol/min/mg (strain HsMFE-2(D517A), strain HsMFE-2(E408A)) [Qin 2000]; 0.4 µmol/min/mg (strain UTL-7A) [Qin 2000]; 0.54 µmol/min/mg (strain HsMFE-2) [Qin 2000]
Function in Homo sapiens: malfunction (inactivating mutations of multifunctional enzyme type 2 hydratase lead to D-bifunctional protein deficiency type II) [Tsuchida 2012]; MFE2 hydratase is R-specific, while MFE1 hydratase is S-specific [Tsuchida 2012]
Localisation in Homo sapiens: peroxisome [Jiang 1996, Tsuchida 2012]; peroxisome (peroxisomal hydratase 2 together with (3R)-hydroxyacyl-CoA dehydrogenase, and hydratase 1 together with (3S)-hydroxyacyl-CoA dehydrogenase, are present as multifunctional enzymes. When present simultaneously in peroxisomes, beta-oxidation has two stereochemical possibilities) [Qin 2000]
Source tissue in Homo sapiens: skin fibroblast [Jiang 1996]
Variants in Homo sapiens: D370A (reduced specific acitivity of 2-enoyl-CoA hydratase 2 when expressed in Saccharomyces cerevisiae) [Qin 2000]; D490A (reduced specific acitivity of 2-enoyl-CoA hydratase 2 when expressed in Saccharomyces cerevisiae) [Qin 2000]; D510A (inactive mutant enzyme) [Qin 2000]; D517A (reduced specific acitivity of 2-enoyl-CoA hydratase 2 when expressed in Saccharomyces cerevisiae) [Qin 2000]; E366A (kcat/Km 100times lower than that of the wild type) [Qin 2000]; E408A (reduced specific acitivity of 2-enoyl-CoA hydratase 2 when expressed in Saccharomyces cerevisiae) [Qin 2000]; G16S (reduced specific acitivity of 2-enoyl-CoA hydratase 2 when expressed in Saccharomyces cerevisiae) [Qin 2000]; H406A (reduced specific acitivity of 2-enoyl-CoA hydratase 2 when expressed in Saccharomyces cerevisiae) [Qin 2000]; H515A (inactive mutant enzyme) [Qin 2000]; H532A (reduced specific acitivity of 2-enoyl-CoA hydratase 2 when expressed in Saccharomyces cerevisiae) [Qin 2000]; mutant constructs are tested for complementation in Saccharomyces cerevisiae [Qin 2000]; Y347A (inactive mutant enzyme) [Qin 2000]; Y410A (reduced specific acitivity of 2-enoyl-CoA hydratase 2 when expressed in Saccharomyces cerevisiae) [Qin 2000]; Y505A (inactive mutant enzyme) [Qin 2000]; A348T (site-directed mutagenesis, the mutation does not affect the enzyme) [Tsuchida 2012]; A427V (site-directed mutagenesis, the mutation does not affect the enzyme, the mutant shows a slight increase in activity) [Tsuchida 2012]; A491T (site-directed mutagenesis, the mutation does not affect the enzyme) [Tsuchida 2012]; A606S (site-directed mutagenesis, the mutant shows reduced activity) [Tsuchida 2012]; D510Y (site-directed mutagenesis, inactive mutant, the mutation disrupts active site architecture) [Tsuchida 2012]; E366G (site-directed mutagenesis, inactive mutant, the mutation disrupts dimerization) [Tsuchida 2012]; G533R (site-directed mutagenesis, inactive mutant, the mutation disrupts ligand interaction) [Tsuchida 2012]; H532R (site-directed mutagenesis, inactive mutant, the mutation disrupts active site architecture) [Tsuchida 2012]; I516T (site-directed mutagenesis, the mutation disrupts dimerization, the mutant shows reduced activity) [Tsuchida 2012]; I559V (site-directed mutagenesis, the mutation does not affect the enzyme) [Tsuchida 2012]; L405P (site-directed mutagenesis, inactive mutant, the mutation disrupts ligand interaction) [Tsuchida 2012]; site-directed mutagenesis is used for construction of mutants corresponding to 17 reported missense mutations of multifunctional enzyme type 2 hydratase. Some mutants are almost or completely inactive causing the D-bifunctional protein deficiency type II [Tsuchida 2012]
Variants in Homo sapiens: N457D (site-directed mutagenesis, the mutant shows reduced activity) [Tsuchida 2012]; N457Y (site-directed mutagenesis, the mutation disrupts domain folding, the mutant shows reduced activity) [Tsuchida 2012]; P529L (site-directed mutagenesis, inactive mutant, the mutation disrupts active site architecture) [Tsuchida 2012]; R506C (site-directed mutagenesis, inactive mutant, the mutation disrupts dimerization) [Tsuchida 2012]; R506H (site-directed mutagenesis, inactive mutant, the mutation disrupts dimerization) [Tsuchida 2012]; W511R (site-directed mutagenesis, the mutation does not affect the enzyme) [Tsuchida 2012]
Subunits in Homo sapiens: x * 45000, HsMFE-2(dhdelta), HsMFE-2(dhdelta, E366A), HsMFE-2(dhdelta, D510A), SDS-PAGE [Qin 2000]
Molecular weight in Homo sapiens: 45000 Da (x * 45000, HsMFE-2(dhdelta), HsMFE-2(dhdelta, E366A), HsMFE-2(dhdelta, D510A), SDS-PAGE) [Qin 2000]
pH range in Homo sapiens: 5-10 (pH dependence experiment is performed in 200 mM potassium phosphate buffer at pH values varying from 5 to 10) [Qin 2000]
Temperature optimum in Homo sapiens: 22 °C (assay at) [Qin 2000]
Storage in Homo sapiens: -20°C, stable for several months [Jiang 1996]
Crystal structure in Homo sapiens: hanging-drop vapor diffusion method, crystal structure to 3 A resolution. MFE-2 has a two-domain subunit structure with a C-domain complete hot-dog fold housing the active site, and an N-domain incomplete hot-dog fold housing the cavity for the aliphatic acyl part of the substrate molecule. The ability of human hydratase 2 to utilize such bulky compounds which are not physiological substrates for the fungal ortholog, e.g. CoA esters of C26 fatty acids, pristanic acid and di/trihydroxycholestanoic acids, is explained by a large hydrophobic cavity formed upon the movements of the extremely mobile loops IIII in the N-domain. In the unliganded form of human hydratase 2, however, the loop I blocks the entrance of fatty enoyl-CoAs with chain-length above C8 [Kristian Koski 2005]
Cloning in Homo sapiens: wild type (HsMFE-2) and its variants are expressed in Saccharomyces cerevisiae, the recombinant HsMFE-2(dhdelta) and its variants are expressed in Escherichia coli BL21(DE3)pLysS [Qin 2000]; expression in Escherichia coli BL21(DE3) [Kristian Koski 2005]; expression of wild-type and mutant hydratase domains of multifunctional enzyme type 2 hydratase as GFP-tagged protein in Escherichia coli strain JM109 [Tsuchida 2012]
Purification in Homo sapiens: recombinant wild-type and mutant GFP-tagged hydratase domains of multifunctional enzyme type 2 hydratase from Escherichia coli strain JM109 by anion exchange chromatography [Tsuchida 2012]
Names used in Homo sapiens: D-3-hydroxyacyl-CoA dehydratase [Jiang 1996]; 2-enoyl-CoA hydratase 2 [Qin 2000]; 2-enoyl-CoA hydratase 2 (domain in human MFE-2) [Qin 2000]; MFE-2 (peroxisomal hydratase 2 together with (3R)-hydroxyacyl-CoA dehydrogenase is present as multifunctional enzyme) [Qin 2000]; 2-enoyl-CoA hydratase 2 (the enzyme is the middle part of the mammalian peroxisomal multifunctional enzyme type 2 (MFE-2)) [Kristian Koski 2005]; 2-enoyl-CoA hydratase 2 (domain of multifunctional enzyme type 2 (MFE-2), (3R)-hydroxyacyl-CoA dehydrogenase/2-enoyl-CoA hydratase 2) [Qin 1999]; MFE2 hydratase [Tsuchida 2012]; multifunctional enzyme type 2 hydratase [Tsuchida 2012]

Protein in Rattus norvegicus: studied in [Malila 1993, Hiltunen 1996, Hiltunen 1989, Wu 2008, Qin 1997c, Kashiwayama 2010, Tsuchida 2011]; Wistar rats [Qin 1997b]
Natural substrates and products in Rattus norvegicus: the beta-oxidation in mitochondria involves a (3S)-hydroxyacyl-CoA intermediate, while the beta-oxidation in peroxisomes has a (3R)-hydroxyacyl-CoA intermediate. The enzymes responsible for the formation of these two different intermediates are enoyl-CoA hydratase 1 (ECH1) in mitochondria and enoyl-CoA hydratase 2 (ECH2) in peroxisomes [Wu 2008]; (3R)-3-hydroxyacyl-CoA -> (2E)-2-enoyl-CoA + H2O (a peroxisomal beta-oxidation intermediate) [Tsuchida 2011]
Substrates and products in Rattus norvegicus: (R)-3-hydroxydecanoyl-CoA <=> trans-2-decenoyl-CoA + H2O [Malila 1993]; the (S)-3-hydroxy-CoA is not dehydrated [Malila 1993]; (24E)-3alpha,7alpha,12alpha-trihydroxy-5beta-cholest-24-enoyl-CoA + H2O -> (24R,25R)-3alpha,7alpha,12alpha,24-tetrahydroxy-5beta-cholestanoyl-CoA (reaction of the recombinant enzyme, protein converted rapidly; product: a physiological intermediate in bile acid synthesis) [Qin 1997b]; (2E)-decenoyl-CoA + H2O -> (3R)-3-hydroxydecanoyl-CoA [Qin 1997b]; (2E)-enoyl-CoA + H2O -> (3R)-hydroxyacyl-CoA (straight-chain) [Qin 1997b]; (2E)-hexenoyl-CoA + H2O -> (3R)-3-hydroxyhexanoyl-CoA [Qin 1997b]; Crotonyl-CoA + H2O -> (3R)-3-Hydroxybutanoyl-CoA [Qin 1997b]; Crotonyl-CoA + H2O <=> (3R)-3-Hydroxybutanoyl-CoA (ratio of hydration rates trans-2-decenoyl-CoA/crotonyl-CoA is 14.4) [Hiltunen 1989]; trans-2-decenoyl-CoA + H2O <=> (3R)-hydroxydecanoyl-CoA (ratio of hydration rates trans-2-decenoyl-CoA/crotonyl-CoA is 14.4) [Hiltunen 1989]; crotonyl-CoA + H2O -> ? (activity is 7fold higher than activity with trans-decenoyl-CoA) [Qin 1997c]; trans-dec-2-enoyl-CoA -> ? (activity is 7fold lower than activity with crotonyl-CoA) [Qin 1997c]; identification of substrate binding sites, residues Trp249 to Arg251, using a photoreactive palmitic acid analogue bearing a diazirine moiety as a photophore in photoaffinity labeling of purified rat liver peroxisomes, ligand preparation, overview. The labeling efficiency competitively decreases in the presence of palmitoyl-CoA [Kashiwayama 2010]; (3R)-3-hydroxyacyl-CoA -> (2E)-2-enoyl-CoA + H2O [Tsuchida 2011]; (3R)-3-hydroxyhexadecanoyl-CoA -> (2E)-2-hexadecenoyl-CoA + H2O [Tsuchida 2011]; method deleopment and optimization of a separation and detection method for (3R)- and (3S)-hydroxyacyl-CoAs [Tsuchida 2011]
Inhibitors (-) in Rattus norvegicus: NEM (60% inhibition by 5 mM, 96% inhibition by 10 mM NEM) [Hiltunen 1989]; (R)-methylenecyclopropylformyl-CoA (methylenecyclopropylformyl-CoA is a better inhibitor for enoyl-CoA hydratase 2 than for enoyl-CoA hydratase 1) [Wu 2008]; (S)-methylenecyclopropylformyl-CoA (methylenecyclopropylformyl-CoA is a better inhibitor for enoyl-CoA hydratase 2 than for enoyl-CoA hydratase 1) [Wu 2008]; 3-octynoyl-CoA (irreversible inhibitor of enoyl-CoA hydratase 2) [Wu 2008]
Ki in Rattus norvegicus: 0.041 mM for (R)-methylenecyclopropylformyl-CoA (25°C) [Wu 2008]; 0.053 mM for (S)-methylenecyclopropylformyl-CoA (25°C) [Wu 2008]; 0.065 mM for 3-octynoyl-CoA (25°C) [Wu 2008]
KM in Rattus norvegicus: kinetic parameters of the enzyme are measured with concentrations of substrates from 5 to 200 microM [Qin 1997b]; 4.6 mM for (2E)-decenoyl-CoA [Qin 1997b]; 8.7 mM for (2E)-hexenoyl-CoA [Qin 1997b]; 60 mM for crotonyl-CoA [Qin 1997b]
kcat in Rattus norvegicus: kinetic parameters of the enzyme are measured with concentrations of substrates from 5 to 200 microM [Qin 1997b]; 2.3 s-1 for crotonyl-CoA [Qin 1997b]; 22.8 s-1 for (2E)-hexenoyl-CoA [Qin 1997b]; 26 s-1 for (2E)-decenoyl-CoA [Qin 1997b]
Specific activity in Rattus norvegicus: 37.5 µmol/min/mg (purified enzyme) [Malila 1993]; activity is below the detection limit of the assay system when using extracts from non-transformed cells or cells transformed with the vector only [Qin 1997b]; 33.4 µmol/min/mg (pET-Hydr2 expressed in Escherichia coli, soluble extract of the cells) [Qin 1997b]; 48 µmol/min/mg (recombinant 46 kDa hydratase 2, last purification step: size exclusion) [Qin 1997b]; 0.994 µmol/min/mg (pH and temperature not specified in the publication) [Tsuchida 2011]
Function in Rattus norvegicus: metabolism (the enzyme is involved in the peroxisomal beta-oxidation of fatty acids and their derivatives) [Kashiwayama 2010]; physiological function (MFE2 consists of a (3R)-hydroxyacyl-CoA dehydrogenase, HD, domain, a (2E)-enoyl-CoA hydratase 2, H2, domain, and a sterol carrier protein 2-like domain, and is known to catalyze the second and third steps of the peroxisomal beta-oxidation of fatty acids and their derivatives) [Kashiwayama 2010]; D-bifunctional enzyme is R-specific, while L-bifunctional enzyme is S-specific [Tsuchida 2011]
Localisation in Rattus norvegicus: microsome (enzyme different from peroxisomal hydratase 2 though their kinetic properties are similar. They differ in immunological data, subunit size, and chromatographic behaviour, the peroxisomal isoform is not recognized by the antibody to its microsomal counterpart) [Malila 1993]; peroxisome (enzyme different from microsomal hydratase 2 though their kinetic properties are similar. They differ in immunological data, subunit size, and chromatographic behaviour, the peroxisomal isoform is not recognized by the antibody to its microsomal counterpart) [Malila 1993]; microsome [Hiltunen 1996]; peroxisome [Hiltunen 1996, Qin 1997b, Wu 2008, Qin 1997c, Tsuchida 2011]; peroxisomal matrix (MFE2 possesses a typical peroxisomal matrix protein targeting signal, COOH-terminal Ala-Lys-Leu) [Kashiwayama 2010]
Source tissue in Rattus norvegicus: liver [Malila 1993, Hiltunen 1996, Hiltunen 1989, Qin 1997c, Kashiwayama 2010, Tsuchida 2011]
Variants in Rattus norvegicus: R251A (site-directed mutagenesis, the mutant shows decreased labeling efficiency in photoaffinity labeling of substrate binding sites with photophores compared to the wild-type enzyme, overview) [Kashiwayama 2010]; W249A (site-directed mutagenesis, the mutant shows decreased labeling efficiency in photoaffinity labeling of substrate binding sites with photophores compared to the wild-type enzyme, overview) [Kashiwayama 2010]; W249G (site-directed mutagenesis, the mutant shows decreased labeling efficiency in photoaffinity labeling of substrate binding sites with photophores compared to the wild-type enzyme, overview) [Kashiwayama 2010]
Subunits in Rattus norvegicus: homodimer (2 * 31500, microsomal isoform, SDS-PAGE) [Malila 1993]; homodimer (2 * 33500, peroxisomal isoform, SDS-PAGE) [Malila 1993]; x * 31500-44000 [Hiltunen 1996]; monomer (size-exclusion chromatography on a Superdex 200 HR column gives a native molecular mass of 59 kDa, suggesting that the recombinant protein is monomeric) [Qin 1997b]; x * 80000, SDS-PAGE [Kashiwayama 2010]; MFE2 consists of a (3R)-hydroxyacyl-CoA dehydrogenase, HD, domain, a (2E)-enoyl-CoA hydratase 2, H2, domain, and a sterol carrier protein 2-like domain [Kashiwayama 2010]
Molecular weight in Rattus norvegicus: 31500 Da (2 * 31500, microsomal isoform, SDS-PAGE) [Malila 1993]; 33500 Da (2 * 33500, peroxisomal isoform, SDS-PAGE) [Malila 1993]; 60000 Da (microsomal isoform, gel filtration) [Malila 1993]; 62000 Da (peroxisomal isoform, gel filtration) [Malila 1993]; 60000-88000 Da [Hiltunen 1996]; 46000 Da (recombinant hydratase 2, SDS-PAGE) [Qin 1997b]; 80000 Da (x * 80000, SDS-PAGE) [Kashiwayama 2010]; 155000 Da (recombinant enzyme, sucrose density gradient centrifugation) [Kashiwayama 2010]
pH optimum in Rattus norvegicus: 9 (assay at) [Malila 1993]
Temperature optimum in Rattus norvegicus: 25 °C (assay at) [Malila 1993]
Storage in Rattus norvegicus: The purified enzyme can be stored as an active enzyme for at least half a year at 4°C or frozen at -20°C. [Qin 1997b]
Cloning in Rattus norvegicus: a truncated version (amino acid residues 318-735) of perMFE-2 is expressed in Escherichia coli BL21(DE3) plysS cells as a recombinant protein [Qin 1997b]; expression in Pichia pastoris [Qin 1997c]; expression of wild-type and mutant C-terminally His6-tagged MFE2s in Escherichia coli [Kashiwayama 2010]
Purification in Rattus norvegicus: 0.2% yield,the microsomal isoform elutes at 0.4-0.7 MKCl, at low salt concentrations, whereas the peroxisomal isoform elutes at high salt concentrations [Malila 1993]; recombinant protein purified from the cell extract to apparent homogeneity by three chromatographic steps on anion-exchange, cation-exchange and size-exclusion columns [Qin 1997b]
Application in Rattus norvegicus: biotechnology (recombinant 46 kDa hydratase 2 survives in a purified form under storage, thus being the first protein of this type amenable to application as a tool in metabolic studies) [Qin 1997b]
Names used in Rattus norvegicus: 2-enoyl-CoA hydratase 2 (evidence that hydratase 2 can be either an integral part and/or a fragmentation product of a multifunctional beta-oxidation protein, perMFE-II) [Qin 1997a]; hydratase 2 [Qin 1997a]; 2-enoyl-CoA hydratase 2 [Hiltunen 1996, Hiltunen 1989, Hiltunen 1991]; 2-enoyl-CoA hydratase 2 (has also D-3-hydroxyacyl-CoA dehydrogenase activity) [Hiltunen 1996]; 2-enoyl-CoA hydratase (monofunctional, has not been observed as a wild-type protein. Part of perMFE-2 (2-enoyl-CoA hydratase 2/(R)-3-hydroxyacyl-CoA dehydrogenase)) [Qin 1997b]; 2-enoyl-CoA hydratase [Hiltunen 1989]; 2-enoyl-hydratase 2 [Hiltunen 1989]; ECH2 [Wu 2008]; enoyl-CoA hydratase 2 [Wu 2008]; 2-enoyl-CoA hydratase 2 (is part of peroxisomal multifunctional enzyme perMFE-II together with D-specific 3-hydroxyacyl-CoA dehydrogenase (EC 1.1.1.36)) [Qin 1997c]; perMFE-II (peroxisomal multifunctional enzyme perMFE-II has 2-enoyl-CoA hydratase 2 (D-specific) activity and D-specific 3-hydroxyacyl-CoA dehydrogenase (EC 1.1.1.36) activity. Peroxisomal multifunctional enzyme perMFE-I has 2-enoyl-CoA hydratase 1 activity (L-specific, EC 4.2.1.17) and L-specific 3-hydroxyacyl-CoA dehydrogenase (EC 1.1.1.35) activity) [Qin 1997c]; MFE2 [Kashiwayama 2010]; multifunctional enzyme type 2 [Kashiwayama 2010]; D-bifunctional enzyme [Tsuchida 2011]; D-BP [Tsuchida 2011]

Protein in Aeromonas caviae: studied in [Fukui 1998, Hisano 2001, Tsuge 2003]
Natural substrates and products in Aeromonas caviae: channelling pathway for supplying (R)-3-hydroxyacyl-CoA monomer units from fatty acid beta-oxidation to poly(3-hydroxybutyrate-co-3-hydroxyhexanoate) biosynthesis [Fukui 1998]; the enzyme is essential for polyhydroxyalkanoate biosynthesis [Hisano 2001]
Substrates and products in Aeromonas caviae: crotonyl-CoA + H2O -> (R)-3-hydroxybutanoyl-CoA [Fukui 1998]; hex-2-enoyl-CoA + H2O -> (R)-3-hydroxyhexanoyl-CoA [Fukui 1998]; oct-2-enoyl-CoA + H2O -> (R)-3-hydroxyoctanoyl-CoA [Fukui 1998]; pent-2-enoyl-CoA + H2O -> (R)-3-hydroxypentanoyl-CoA [Fukui 1998]; crotonyl-CoA + H2O -> 3-hydroxybutanoyl-CoA [Tsuge 2003]; dec-2-enoyl-CoA + H2O -> 3-hydroxydecanoyl-CoA [Tsuge 2003]; dodec-2-enoyl-CoA + H2O -> 3-hydroxydodecanoyl-CoA [Tsuge 2003]; hexenoyl-CoA + H2O -> 3-hydroxyhexanoyl-CoA [Tsuge 2003]; oct-2-enoyl-CoA + H2O -> 3-hydroxyoctanoyl-CoA [Tsuge 2003]; trans-2-octenoyl-CoA + H2O -> 3-hydroxyoctanoyl-CoA [Tsuge 2003]
KM in Aeromonas caviae: 0.029 mM for crotonyl-CoA (pH 8.0, 30°C) [Fukui 1998]; 0.034 mM for hex-2-enoyl-CoA (pH 8.0, 30°C) [Fukui 1998]; 0.036 mM for pent-2-enoyl-CoA (pH 8.0, 30°C) [Fukui 1998]; 0.05 mM for oct-2-enoyl-CoA (pH 8.0, 30°C) [Fukui 1998]; 0.005 mM for dodec-2-enoyl-CoA (pH 8, 30°C, V130G mutant) [Tsuge 2003]; 0.013 mM for dec-2-enoyl-CoA (pH 8, 30°C, V130G mutant) [Tsuge 2003]; 0.018 mM for hexenoyl-CoA (pH 8, 30°C, L65A mutant) [Tsuge 2003]; 0.021 mM for (2E)-oct-2-enoyl-CoA (pH 8, 30°C, L65A mutant) [Tsuge 2003]; 0.024 mM for crotonyl-CoA (pH 8, 30°C, wild-type) [Tsuge 2003]; 0.027 mM for dec-2-enoyl-CoA (pH 8, 30°C, L65A mutant) [Tsuge 2003]; 0.033 mM for crotonyl-CoA (pH 8, 30°C, L65A mutant) [Tsuge 2003]; 0.034 mM for dodec-2-enoyl-CoA (pH 8, 30°C, L65A mutant) [Tsuge 2003]; 0.04 mM for hexenoyl-CoA (pH 8, 30°C, wild-type) [Tsuge 2003]; 0.042 mM for dec-2-enoyl-CoA (pH 8, 30°C, wild-type) [Tsuge 2003]; 0.042 mM for (2E)-oct-2-enoyl-CoA (pH 8, 30°C, wild-type) [Tsuge 2003]; 0.043 mM for dodec-2-enoyl-CoA (pH 8, 30°C, wild-type) [Tsuge 2003]; 0.076 mM for (2E)-oct-2-enoyl-CoA (pH 8, 30°C, V130G mutant) [Tsuge 2003]; 0.102 mM for hexenoyl-CoA (pH 8, 30°C, V130G mutant) [Tsuge 2003]; 0.154 mM for crotonyl-CoA (pH 8, 30°C, V130G mutant) [Tsuge 2003]
Specific activity in Aeromonas caviae: 0.05 µmol/min/mg (L654G/V130G mutant with crotonyl-CoA as substrate, cell extract) [Tsuge 2003]; 0.08 µmol/min/mg (L65A/V130G mutant with crotonyl-CoA as substrate, cell extract) [Tsuge 2003]; 0.55 µmol/min/mg (S62A mutant with octenoyl-CoA as substrate, cell extract) [Tsuge 2003]; 0.86 µmol/min/mg (wild-type with octenoyl-CoA as substrate, cell extract) [Tsuge 2003]; 1.98 µmol/min/mg (L65G mutant with octenoyl-CoA as substrate, cell extract) [Tsuge 2003]; 2.25 µmol/min/mg (L65I mutant with octenoyl-CoA as substrate, cell extract) [Tsuge 2003]; 6.59 µmol/min/mg (V130A mutant with octenoyl-CoA as substrate, cell extract) [Tsuge 2003]; 7.92 µmol/min/mg (L65V mutant with octenoyl-CoA as substrate, cell extract) [Tsuge 2003]; 15.8 µmol/min/mg (L65G mutant with crotonyl-CoA as substrate, cell extract) [Tsuge 2003]; 21.2 µmol/min/mg (V130G mutant with octenoyl-CoA as substrate, cell extract) [Tsuge 2003]; 67 µmol/min/mg (S62A mutant with crotonyl-CoA as substrate, cell extract) [Tsuge 2003]; 68.5 µmol/min/mg (V130G mutant with crotonyl-CoA as substrate, cell extract) [Tsuge 2003]; 69.8 µmol/min/mg (L65A mutant with octenoyl-CoA as substrate, cell extract) [Tsuge 2003]; 883 µmol/min/mg (V130G mutant with crotonyl-CoA as substrate, purified enzyme) [Tsuge 2003]; 1256 µmol/min/mg (L65A mutant with crotonyl-CoA as substrate, cell extract) [Tsuge 2003]; 1288 µmol/min/mg (V130A mutant with crotonyl-CoA as substrate, cell extract) [Tsuge 2003]; 1538 µmol/min/mg (L65V mutant with crotonyl-CoA as substrate, cell extract) [Tsuge 2003]; 1594 µmol/min/mg (wild-type with crotonyl-CoA as substrate, cell extract) [Tsuge 2003]; 1880 µmol/min/mg (L65I mutant with crotonyl-CoA as substrate, cell extract) [Tsuge 2003]
Variants in Aeromonas caviae: L654G/V130G (decreased specific activity for crotonyl-CoA) [Tsuge 2003]; L65A (enzyme activity similar to wild-type enzyme) [Tsuge 2003]; L65A/V130G (decreased specific activity for crotonyl-CoA) [Tsuge 2003]; L65G (enzyme activity similar to wild-type enzyme) [Tsuge 2003]; L65I (specific activity with crotonyl-CoA similar to wild-type enzyme) [Tsuge 2003]; L65V (specific activity with crotonyl-CoA similar to wild-type enzyme) [Tsuge 2003]; S62A (decreased specific activity for crotonyl-CoA) [Tsuge 2003]; V130A (specific activity with crotonyl-CoA similar to wild-type enzyme) [Tsuge 2003]; V130G (enzyme activity similar to wild-type enzyme, lower structural stability than wild-type enzyme) [Tsuge 2003]
Subunits in Aeromonas caviae: dimer (2 * 13954, calculated from sequence) [Fukui 1998]
Molecular weight in Aeromonas caviae: 13954 Da (2 * 13954, calculated from sequence) [Fukui 1998]; 30000 Da (gel filtration) [Fukui 1998]
pH optimum in Aeromonas caviae: 8 (assay at) [Fukui 1998]
Temperature optimum in Aeromonas caviae: 30 °C (assay at) [Fukui 1998]
Crystal structure in Aeromonas caviae: sitting drop vapour diffusion against a reservoir solution containing 20% polyethylene glycol 4000, 5% 2-propanol and 20 mM HEPES pH 7.0 at 25°C. Crystals belong to the monoclinic space group C2, with unit-cell parameters a = 111.54 A, b = 59.29 A, c = 47.27 A, beta = 113.04° and contain a dimeric molecule in the asymmetric unit [Hisano 2001]
Cloning in Aeromonas caviae: expression in Escherichia coli BL21 (DE3) [Fukui 1998]
Names used in Aeromonas caviae: (R)-specific enoyl coenzyme A hydratase [Fukui 1998]; phaJ [Fukui 1998]; PhaJAc [Fukui 1998, Tsuge 2003]; (R)-specific enoyl-CoA hydratase [Hisano 2001]

References:
[Malila 1993] Malila, L.H.; Siivari, K.M.; Mäkelä, M.J.; Jalonen, J.E.; Latipää, P.M.; Kunau, W.H.; Hiltunen, J.K. Enzymes converting D-3-hydroxyacyl-CoA to trans-2-enoyl-CoA. Microsomal and peroxisomal isoenzymes in rat liver (1993), J. Biol. Chem., 268, 21578-21585.
[Qin 1997a] Qin, Y.M.; Poutanen, M.H.; Helander, H.M.; Kvist, A.P.; Siivari, K.M.; Schmitz, W.; Conzelmann, E.; Hellman, U.; Hiltunen, J.K. Peroxisomal multifunctional enzyme of beta-oxidation metabolizing D-3-hydroxyacyl-CoA esters in rat liver: molecular cloning, expression and characterization (1997), Biochem. J., 321, 21-28.
[Fukui 1998] Fukui, T.; Shiomi, N.; Doi, Y. Expression and characterization of (R)-specific enoyl coenzyme A hydratase involved in polyhydroxyalkanoate biosynthesis by Aeromonas caviae (1998), J. Bacteriol., 180, 667-673.
[Jiang 1996] Jiang, L.L.; Kobayashi, A.; Matsuura, H.; Fukushima, H.; Hashimoto, T. Purification and properties of human D-3-hydroxyacyl-CoA dehydratase: medium-chain enoyl-CoA hydratase is D-3-hydroxyacyl-CoA dehydratase (1996), J. Biochem., 120, 624-632.
[Hisano 2001] Hisano, T.; Fukui, T.; Iwata, T.; Doi, Y. Crystallization and preliminary X-ray analysis of (R)-specific enoyl-CoA hydratase from Aeromonas caviae involved in polyhydroxyalkanoate biosynthesis (2001), Acta Crystallogr. Sect. D, 57, 145-147.
[Tsuge 2003] Tsuge, T.; Hisano, T.; Taguchi, S.; Doi, Y. Alteration of chain length substrate specificity of Aeromonas caviae R-enantiomer-specific enoyl-coenzyme A hydratase through site-directed mutagenesis (2003), Appl. Environ. Microbiol., 69, 4830-4836.
[Qin 2000] Qin, Y.M.; Haapalainen, A.M.; Kilpelainen, S.H.; Marttila, M.S.; Koski, M.K.; Glumoff, T.; Novikov, D.K.; Hiltunen, J.K. Human peroxisomal multifunctional enzyme type 2: site-directed mutagenesis studies show the importance of two protic residues for 2-enoyl-CoA hydratase 2 activity (2000), J. Biol. Chem., 275, 4965-4972.
[Kristian Koski 2005] Kristian Koski, M.; Haapalainen, A.M.; Hiltunen, J.K.; Glumoff, T. Crystal structure of 2-enoyl-CoA hydratase 2 from human peroxisomal multifunctional enzyme type 2 (2005), J. Mol. Biol., 345, 1157-1169.
[Hiltunen 1996] Hiltunen, J.K.; Filppula, S.A.; Koivuranta, K.T.; Siivari, K.; Qin, Y.M.; Haeyrinen, H.M. Peroxisomal beta-oxidation and polyunsaturated fatty acids (1996), Ann. N. Y. Acad. Sci., 804, 116-128.
[Qin 1997b] Qin, Y.; Haapalainen, A.M.; Conry, D.; Cuebas, D.A.; Hiltunen, J.K.; Novikov, D.K. Recombinant 2-enoyl-CoA hydratase derived from rat peroxisomal multifunctional enzyme 2: role of the hydratase reaction in bile acid synthesis (1997), Biochem. J., 328, 377-382.
[Hiltunen 1989] Hiltunen, J.K.; Palosaari, P.M.; Kunau, W.H. Epimerization of 3-hydroxyacyl-CoA esters in rat liver. Involvement of two 2-enoyl-CoA hydratases (1989), J. Biol. Chem., 264, 13536-13540.
[Qin 1999] Qin, Y.M.; Marttila, M.S.; Haapalainen, A.M.; Siivari, K.M.; Glumoff, T.; Hiltunen, J.K. Yeast peroxisomal multifunctional enzyme: (3R)-hydroxyacyl-CoA dehydrogenase domains A and B are required for optimal growth on oleic acid (1999), J. Biol. Chem., 274, 28619-28625.
[Wu 2008] Wu, L.; Lin, S.; Li, D. Comparative inhibition studies of enoyl-CoA hydratase 1 and enoyl-CoA hydratase 2 in long-chain fatty acid oxidation (2008), Org. Lett., 10, 3355-3358.
[Hiltunen 1991] Hiltunen, J.K. Peroxisomes and beta-oxidation of long-chain unsaturated carboxylic acids (1991), Scand. J. Clin. Lab. Invest. Suppl., 204, 33-46.
[Qin 1997c] Qin, Y.M.; Poutanen, M.H.; Helander, H.M.; Kvist, A.P.; Siivari, K.M.; Schmitz, W.; Conzelmann, E.; Hellman, U.; Hiltunen, J.K. Peroxisomal multifunctional enzyme of beta-oxidation metabolizing D-3-hydroxyacyl-CoA esters in rat liver: molecular cloning, expression and characterization (1997), Biochem. J., 321, 21-28 .
[Kashiwayama 2010] Kashiwayama, Y.; Tomohiro, T.; Narita, K.; Suzumura, M.; Glumoff, T.; Hiltunen, J.K.; Van Veldhoven, P.P.; Hatanaka, Y.; Imanaka, T. Identification of a substrate-binding site in a peroxisomal beta-oxidation enzyme by photoaffinity labeling with a novel palmitoyl derivative (2010), J. Biol. Chem., 285, 26315-26325.
[Tsuchida 2011] Tsuchida, S.; Kawamoto, K.; Nunome, K.; Hamaue, N.; Hui, S.P.; Murai, T.; Aoki, T.; Kurosawa, T. Chiral separation, determination of absolute configuration, and high-performance liquid chromatography detection of enantiomeric 3-hydroxyhexadecanoyl-CoA (2011), J. Oleo Sci., 60, 87-92.
[Tsuchida 2012] Tsuchida, S.; Kawamoto, K.; Endo, N.; Nunome, K.; Hamaue, N.; Aoki, T. Hydratase activities of green fluorescent protein tagged human multifunctional enzyme type 2 hydratase domain and its variants (2012), J. Oleo Sci., 61, 443-450.